ASPG (Homo sapiens): relations recorded in KEGG
Pathway Commons derived these pairs by rule from the database's reactions. Any PMIDs belong to those reactions, and may not test the pair.

ASPG catalyses a step that follows the step catalysed by AOC1; ASPA; DDO; GMPR; GMPR2; KYAT3; NIT2.
ASPG catalyses a step that precedes the step catalysed by DARS1 [PMID 8449960, 24657844, 28542249]; GLDC; NARS1.